TRNA-queuosine biosynthesis in Saccharophagus degradans (strain 2-40 / ATCC 43961 / DSM 17024)

Class: tRNA modification

Member: S-adenosylmethionine:tRNA ribosyltransferase-isomerase, gene queA (Sde_1405), UniProt Q21KW2, EC 2.4.99.17
  7-aminomethyl-7-carbaguanosine(34) in tRNA + S-adenosyl-L-methionine = epoxyqueuosine(34) in tRNA + adenine + L-methionine + 2 H(+) [RHEA:32155]
  Location: Cytoplasm
  Function: Transfers and isomerizes the ribose moiety from AdoMet to the 7-aminomethyl group of 7-deazaguanine (preQ1-tRNA) to give epoxyqueuosine (oQ-tRNA).
  Evidence for the pathway: by sequence model
Member: NADPH-dependent 7-cyano-7-deazaguanine reductase, gene queF (Sde_1172), UniProt Q21LJ5, EC 1.7.1.13
  7-aminomethyl-7-carbaguanine + 2 NADP(+) = 7-cyano-7-carbaguanine + 2 NADPH + 3 H(+) [RHEA:13409]
  Location: Cytoplasm
  Function: Catalyzes the NADPH-dependent reduction of 7-cyano-7-deazaguanine (preQ0) to 7-aminomethyl-7-deazaguanine (preQ1).
  Evidence for the pathway: by sequence model
Member: Queuine tRNA-ribosyltransferase, gene tgt (Sde_1406), UniProt Q21KW1, EC 2.4.2.29
  7-aminomethyl-7-carbaguanine + guanosine(34) in tRNA = 7-aminomethyl-7-carbaguanosine(34) in tRNA + guanine [RHEA:24104]
  Cofactors: Zn(2+)
  Evidence for the pathway: by sequence model
